PHM6 (SGD:S000002689)
Organism: Saccharomyces cerevisiae S288C
Type: Gene Ontology causal activity model

Annotated activities:
- PHM6 acts in phosphate ion transport [PMID 36592238]
- PHM6 has no recorded molecular function [GO_REF:0000015]
Other statements:
- PHM6 (located in fungal-type vacuole) [PMID 14562095]